iML1515: Glycine and Serine Metabolism
Organism: Escherichia coli str. K-12 substr. MG1655
19 reactions and 21 genes.

1. L-threonine dehydrogenase, EC 1.1.1.103
   NAD+ + L-Threonine → L-2-Amino-3-oxobutanoate + H+ + NADH  (cytosol)
   Genes: tdh [b3616] or yiaY [b3589]

2. Glycine C-acetyltransferase, EC 2.3.1.29, 2.3.1.37
   Acetyl-CoA + Glycine ⇌ L-2-Amino-3-oxobutanoate + CoA  (cytosol)
   Genes: kbl [b3617]

3. Glycerate kinase, EC 2.7.1.31, 2.7.1.165
   ATP + (R)-Glycerate → D-Glycerate 2-phosphate + ADP + H+  (cytosol)
   Genes: garK [b3124]

4. (S)-alpha-hydroxyglutarate dehydrogenase, EC 1.1.1.272, 1.1.1.399
   (S)-2-Hydroxyglutarate + NAD+ ⇌ 2-Oxoglutarate + H+ + NADH  (cytosol)
   Genes: serA [b2913]

5. (R)-alpha-hydroxyglutarate dehydrogenase
   NAD+ + (R)-2-Hydroxyglutarate ⇌ 2-Oxoglutarate + H+ + NADH  (cytosol)
   Genes: serA [b2913]

6. Phospho-L-serine phosphatase (periplasmic), EC 3.1.3.3
   H2O + O-Phospho-L-serine → Phosphate + L-Serine  (periplasm)
   Genes: aphA [b4055] or phoA [b0383]

7. Sarcosine oxidase, EC 1.5.3.1
   H2O + O2 + Sarcosine → Formaldehyde + Glycine + Hydrogen peroxide  (cytosol)
   Genes: solA [b1059]

8. Glycine hydroxymethyltransferase, reversible, EC 2.1.2.1
   L-Serine + 5,6,7,8-Tetrahydrofolate ⇌ Glycine + H2O + 5,10-Methylenetetrahydrofolate  (cytosol)
   Genes: glyA [b2551]

9. 4-hydroxy-L-threonine aldolase
   4-Hydroxy-L-threonine ⇌ Glycolaldehyde + Glycine  (cytosol)
   Genes: ltaE [b0870]

10. N-methyltryptophan oxidase, EC 1.5.3.2
   N-Methyltryptophan + H2O + O2 → Formaldehyde + Hydrogen peroxide + L-Tryptophan  (cytosol)
   Genes: solA [b1059]

11. Phosphoglycerate dehydrogenase, EC 1.1.1.95
   3-Phospho-D-glycerate + NAD+ → 3-Phosphohydroxypyruvate + H+ + NADH  (cytosol)
   Genes: serA [b2913]

12. Phosphoserine transaminase, EC 2.6.1.52
   3-Phosphohydroxypyruvate + L-Glutamate → 2-Oxoglutarate + O-Phospho-L-serine  (cytosol)
   Genes: serC [b0907]

13. Phosphoserine phosphatase (L-serine), EC 3.1.3.3
   H2O + O-Phospho-L-serine → Phosphate + L-Serine  (cytosol)
   Genes: serB [b4388]

14. L-serine deaminase, EC 4.3.1.15, 4.3.1.19, 4.3.1.17
   L-Serine → Ammonium + Pyruvate  (cytosol)
   Genes: tdcG [b4471] or sdaA [b1814] or sdaB [b2797] or tnaA [b3708] or tdcB [b3117]

15. L-serine dehydrogenase, EC 1.1.1.276
   NADP+ + L-Serine ⇌ 2-Aminomalonate semialdehyde + H+ + NADPH  (cytosol)
   Genes: ydfG [b1539]

16. D-serine dehydrogenase
   NADP+ + D-Serine ⇌ 2-Aminomalonate semialdehyde + H+ + NADPH  (cytosol)
   Genes: ydfG [b1539]

17. D-serine deaminase, EC 4.3.1.18
   D-Serine → Ammonium + Pyruvate  (cytosol)
   Genes: dsdA [b2366]

18. S-2-hydroxyglutarate oxidase
   (S)-2-Hydroxyglutarate + O2 → 2-Oxoglutarate + Hydrogen peroxide  (cytosol)
   Genes: lhgD [b2660]

19. 4-Hydroxy-L-threonine kinase, EC 2.7.1
   4-Hydroxy-L-threonine + ATP → ADP + H+ + O-Phospho-4-hydroxy-L-threonine  (cytosol)
   Genes: thrB [b0003]

Genes: tdcG, sdaA, sdaB, tnaA, tdcB, tdh, yiaY, glyA, kbl, garK, serC, serB, serA, aphA, phoA, solA, dsdA, ydfG, lhgD, ltaE, thrB